Reaction: Glutarylhydroxamate (MNXM163398) + NH4(+) (MNXM729302) = glutaramic acid (MNXM18160) + hydroxylamine (MNXM730229)
Not balanced or not checked.
Compounds:
- Glutarylhydroxamate (MNXM163398; sabiorkM:25075)
- NH4(+) (MNXM729302; chebi:28938), H4N, charge 1, SMILES [H][N+]([H])([H])[H]
- glutaramic acid (MNXM18160; chebi:24326), C5H9NO3, charge 0, SMILES NC(=O)CCCC(=O)O
- hydroxylamine (MNXM730229; chebi:15429), H3NO, charge 0, SMILES [H]ON([H])[H]

The same reaction in each source database:
- SABIO-RK: Hydroxylamine + Glutaramate = NH3 + Glutarylhydroxamate

Names: omega-amidase
EC numbers: 3.5.1.3 (omega-amidase)
Source identifiers: SABIO-RK 10237
MetaNetX MNXR129545
